A compound

## Reactions
* Thymidine + this compound <=> Deoxynucleoside + Thymine (R02806, EC 2.4.2.6)
* D-Ribosyl-base + this compound <=> D-Ribosyl-base + this compound (R03852, EC 2.4.2.5)
* Deoxynucleoside + this compound <=> Deoxynucleoside + this compound (R04168, EC 2.4.2.6)

The compound described above: Base
KEGG compound C00701
Also called: Nucleobase; Base1; Base2

## Comment
* Generic compound in reaction hierarchy
* Pyrimidine base
* Purine base

## Cross-references
* PubChem: 3969
